Psmb5 (MGI:MGI:1194513)
Organism: Mus musculus
Type: Gene Ontology causal activity model

Annotated activities:
- Psmb5 acts causally upstream of or within proteolysis [PMID 17540904]
- Psmb5 acts causally upstream of or within proteasome-mediated ubiquitin-dependent protein catabolic process [PMID 15198663]
- Psmb5 acts causally upstream of or within response to oxidative stress [PMID 15198663]
- Psmb5 has peptidase activity [PMID 17540904]
Other statements:
- Psmb5 (part of proteasome core complex) [PMID 15198663]